Organism: Shigella dysenteriae serotype 1 (strain Sd197)

Member: Anaerobic nitric oxide reductase transcription regulator NorR, gene norR (SDY_2906), UniProt Q32CL9
  Function: Required for the expression of anaerobic nitric oxide (NO) reductase, acts as a transcriptional activator for at least the norVW operon. Activation also requires sigma-54.
  Evidence for the pathway: by sequence model
Member: Anaerobic nitric oxide reductase flavorubredoxin, gene norV (SDY_2907), UniProt Q32CL8
  Cofactors: Fe cation, FMN
  Location: Cytoplasm
  Function: Anaerobic nitric oxide reductase; uses NADH to detoxify nitric oxide (NO), protecting several 4Fe-4S NO-sensitive enzymes. Has at least 2 reductase partners, only one of which (NorW, flavorubredoxin reductase) has been identified. NO probably binds to the di-iron center; electrons enter from the NorW at rubredoxin and are transferred sequentially to the FMN center and the di-iron center. Also able to function as an aerobic oxygen reductase.
  Evidence for the pathway: by sequence model
Member: Nitric oxide reductase FlRd-NAD(+) reductase, gene norW (SDY_2908), UniProt Q32CL7, EC 1.18.1.-
  2 reduced [nitric oxide reductase rubredoxin domain] + NAD(+) + H(+) = 2 oxidized [nitric oxide reductase rubredoxin domain] + NADH [RHEA:42960]
  Cofactors: FAD
  Location: Cytoplasm
  Evidence for the pathway: by sequence model

Pathway: nitric oxide reduction (nitrogen metabolism) in Shigella dysenteriae serotype 1 (strain Sd197).
